Higher-resolution version of  with gene target names visible
Systems biology analysis of longitudinal functional response of endothelial cells to shear stress. Nassim E. Ajami, et al. Proc Natl Acad Sci U S A. 2017 Oct 10;114(41):10990-10995. PMC5642700, Fig. S4

(A) Higher-resolution version of with gene target names visible. Largest contiguous portion of TF-to-target network for TFs that are down-regulated in OS vs. PS. (B) Higher-resolution version of with gene target names visible. Largest contiguous portion of TF-to-target network for TFs that are up-regulated in OS vs. PS. (C) Longest paths in TF-to-gene networks. Pathways were found by observing the longest contiguous TF-to-TF pathways in the networks in A and B. Because RXRA, RARG, and the RXRA:RARG complex all independently appear in the network in A, and all target RARB, it was inferred that an RARG:RXRA complex is a part of this regulatory pathway. RARG:RXRA inhibition of EGR1 was inferred from manual literature curation ().

Candidate Homo sapiens genes, from OCR of the figure and alias matching: TEAD4, MITF, JUN, ALDOC, PTHLH, TUBB, HEY, RXRA, NOB1, KLF2, PLTP, RARG, MAZ, BLMH, RARB, ADM, GFER, APOB, SRF, ACTC1, FOS, EGR1, MC1R, MLANA, CTSK, HIF1A, GNA11, FOXO1, FYN, NOS3, CAT, CXCL1, ELN, CTSL, E2F1, LAT, VASP, DIO2, KLF4, CHKA, ATF3, AURKB, EGR2, TF, VEGFA, TERC, MUC4, CSF2, LTB, IGF2, DUSP4, MYCN, TNF, VCAN, ENG, NAMPT, PRDM1, BIK, STAT3, BID, LAMC2, NOX4, ERCC2, ADAMTS1, RSAD2, CBS, UHRF2, XPA, CEBPA
